Protein: MVB12B (multivesicular body subunit 12B)
Species: Homo sapiens
Database: PhosphoSitePlus regulatory sites
Protein type: Vesicle
UniProt: Q9H7P6

Modified sites with a known effect (4):
- Y241 phosphorylation: RNSTRTDyEYQHSNL | domain DUF2464 | function: protein degradation; ubiquitination | PMID 20654576
- Y243 phosphorylation: STRTDYEyQHSNLYA | domain DUF2464 | function: protein degradation; ubiquitination | PMID 20654576
- K264 ubiquitylation: VPFMISEkFSCVPES | domain DUF2464 | function: intracellular localization | PMID 20654576
- K290 ubiquitylation: KSLAEIEkEYEYSFR | domain DUF2464 | function: intracellular localization | PMID 20654576
